Rahman syndrome
KEGG disease H02913
Category: Congenital malformation

Rahman syndrome (RMNS) is a recently described congenital anomaly syndrome characterized by variable somatic overgrowth, macrocephaly, distinctive facial features, intellectual disability, and behavioral problems. It has been reported that pathogenic variants in HIST1H1E (H1-4) cause this syndrome. HIST1H1E encodes the linker histone H1.4, a member of the H1 histone family, and functions as a structural component of chromatin to control DNA compaction, gene expression regulation, DNA replication, recombination, and repair.

[Genes]
H1-4 (H1.4 linker histone, cluster member)

[Classification]
Human diseases in ICD-11 classification > 20 Developmental anomalies > Multiple developmental anomalies or syndromes > LD2C  Overgrowth syndromes

[Cross-references]
ICD-11: LD2C
OMIM: 617537

[References]
Tatton-Brown K et al. Mutations in Epigenetic Regulation Genes Are a Major Cause of Overgrowth with Intellectual Disability. Am J Hum Genet 100:725-736 (2017) doi:10.1016/j.ajhg.2017.03.010
Burkardt DD et al. HIST1H1E heterozygous protein-truncating variants cause a recognizable syndrome with intellectual disability and distinctive facial gestalt: A study to clarify  the HIST1H1E syndrome phenotype in 30 individuals. Am J Med Genet A 179:2049-2055 (2019) doi:10.1002/ajmg.a.61321
Indugula SR et al. Exome sequencing identified a novel HIST1H1E heterozygous protein-truncating variant in a 6-month-old male patient with Rahman syndrome: A case report. Clin Case Rep 10:e05370 (2022) doi:10.1002/ccr3.5370
